PI3K - p85 (phosphoinositide-3-kinase, regulatory subunits)
Signalling relations curated in SPIKE. Organism: Homo sapiens.

- Family with members: PIK3R2, PIK3R1
- Member of: PI3K (complex)
- Upstream: PTK2 activates (+) PI3K - p85, acting on PIK3R1. Exchange between the family kegg_pik3r1

 Kegg Focal adhesion map map=map04510
- Downstream: PI3K - p85 activates (+) Akt, acting on AKT3. Exchange of kegg_pik3r1
Focal adhesion 
map=map04510
- Downstream: PI3K - p85 activates (+) the regulation of RAC1 by Eps8-Abi1-Sos1 by mrna stability, acting on SOS1 [Innocenti 2003, PMID 12515821]